Pathway: UMP biosynthesis via de novo pathway
Organism: Penicillium chrysogenum (Penicillium notatum)

Class: Pyrimidine metabolism

Sub-pathway: UMP from orotate
Step 2 of 2: Orotidine 5'-phosphate decarboxylase, gene pyrG, UniProt P09463, EC 4.1.1.23
  orotidine 5'-phosphate + H(+) = UMP + CO2 [RHEA:11596]
